Organism: Escherichia coli K-12 MG1655
Source: RegulonDB 14.5
Location: 1279864-1286526, forward strand
Promoter sequences: the transcription start is the capital letter

Genes in order:
1. narG (b1224): nitrate reductase A subunit α
2. narH (b1225): nitrate reductase A subunit β
3. narJ (b1226): nitrate reductase 1 molybdenum cofactor assembly chaperone
4. narI (b1227): nitrate reductase A subunit γ

Transcription units:
- narG, narH, narJ, narI, from promoter narGp (sigma70), start -57 from narG, sequence tccccatcactcttgatcgttatcaattcccacgctgtttcagagcgttaccttgcccttAaacattagcaatgtcgattt; activated by NarL-phosphorylated, FNR, IHF, DNA-binding transcriptional regulator RstA-phosphorylated; repressed by Fis; ends at a mapped terminator. Unrated evidence, PMID 8057356, 8736541, 9037773, 22092912, 40049517, 8419352, 31964733, 21825069.

Operon: narGHJI
